A lipid-related gene of Homo sapiens (LIPID MAPS Proteome Database).

Summary: This gene encodes a member of the secretoglobin family of small secreted proteins. The encoded protein has been implicated in numerous functions including anti-inflammation, inhibition of phospholipase A2 and the sequestering of hydrophobic ligands. Defects in this gene are associated with a susceptibility to asthma. [provided by RefSeq, May 2010]
Function: Binds phosphatidylcholine, phosphatidylinositol, polychlorinated biphenyls (PCB) and weakly progesterone, potent inhibitor of phospholipase A2.
Similarity: Belongs to the secretoglobin family.
Subcellular Location: Secreted.
Subunit: Homodimer; antiparallel disulfide-linked.
Tissue Specificity: Clara cells (nonciliated cells of the surface epithelium of the pulmonary airways).
GO function: phospholipase A2 inhibitor activity (IEA)
GO process: embryo implantation (TAS); female pregnancy (NAS); negative regulation of interferon-gamma production (IEA); negative regulation of interleukin-13 production (IEA); negative regulation of interleukin-4 production (IEA); negative regulation of interleukin-5 production (IEA); negative regulation of T cell proliferation (IEA); negative regulation of transcription from RNA polymerase II promoter (IEA); regulation of inflammatory response (IEA); regulation of mRNA stability (IEA); response to cytokine (IEA); response to drug (IEA); response to fibroblast growth factor (IEA); response to glucocorticoid (IEA); response to lipopolysaccharide (IEA); response to ozone (IEA); response to silicon dioxide (IEA); response to xenobiotic stimulus (IEA); signal transduction (NAS)
GO component: extracellular space (IEA); extracellular vesicular exosome (IDA); nuclear envelope (IEA); rough endoplasmic reticulum (IEA); secretory granule (IEA)
Domains: Secretoglobin; Uteroglobin

Name of this entry: SCGB1A1, secretoglobin, family 1A, member 1 (uteroglobin) (Homo sapiens).